Pathway figure: Diversity and distribution of sulfur metabolic genes in the human gut microbiome and their association with colorectal cancer
Paper: Diversity and distribution of sulfur metabolic genes in the human gut microbiome and their association with colorectal cancer. Patricia G. Wolf, et al. Microbiome. 2022;10:64. PMC9016944, F3

Caption: Characterized and proposed pathways of microbial taurine reduction to H2S. Pathway 1 — the canonical pathway of taurine reduction in Bilophila wadsworthia. Pathway 2 — putative 3-step reactions for taurine reduction analyzed in this study. Pathway 3 — the recently characterized pathway for taurine reduction in Bilophila wadsworthia. Pathway 4 — putative 4-step reactions for taurine reduction analyzed in this study. No complete pathways were found involving genes that are struck through. Genera possessing genes for each complete pathway are listed. Only genera listed were found to have complete pathways. Pie charts indicate the disease state associated with MAGs of each genus with the specified pathway with blue indicating healthy, yellow indicating adenoma, and maroon indicating carcinoma
